EC 2.4.1.64: alpha,alpha-trehalose phosphorylase

Class: Transferases (EC 2.-.-.-) > Glycosyltransferases (EC 2.4.-.-) > Hexosyltransferases (EC 2.4.1.-)
Reaction catalysed:
- alpha,alpha-trehalose + phosphate = beta-D-glucose 1-phosphate + D-glucose
Rhea reactions: alpha,alpha-trehalose + phosphate = beta-D-glucose 1-phosphate + D-glucose (RHEA:23512)
Pathways recorded on its proteins:
- Glycan degradation; trehalose degradation (2)

Swiss-Prot proteins (2 in 2 organisms):
- Geobacillus stearothermophilus (Bacillus stearothermophilus): treP (Q8GRC3)
- Thermoanaerobacter brockii (Thermoanaerobium brockii): treP (Q8L164)
